Mouse Umod PMID:20591941
Organism: Mus musculus
Type: Gene Ontology causal activity model
Gene products: Umod

Activities:
1. activity of Umod [mutant phenotype: PMID 20591941]
   is causally upstream of or within citric acid secretion [mutant phenotype: PMID 20591941]
2. activity of Umod [mutant phenotype: PMID 20591941]
   is causally upstream of or within phosphate ion homeostasis [mutant phenotype: PMID 20591941] (calcium phosphate in the form of hydroxyapatite)
3. activity of Umod [mutant phenotype: PMID 20591941]
   is causally upstream of or within calcium ion homeostasis [mutant phenotype: PMID 20591941] (renal calciﬁcation)